EC 1.11.1.21: catalase-peroxidase (BRENDA) (part 3 of 7)
Reaction: 2 H2O2

Vlasits, J.; Jakopitsch, C.; Bernroitner, M.; Zamocky, M.; Furtmueller, P.G.; Obinger, C. Mechanisms of catalase activity of heme peroxidases (2010), Arch. Biochem. Biophys., 500, 74-81.
Organisms: Burkholderia pseudomallei, Haloarcula marismortui, Mycobacterium tuberculosis, Mycobacterium tuberculosis H37Rv, Synechococcus elongatus, Synechococcus elongatus PCC 7942
Protein: katG (Q939D2) [Burkholderia pseudomallei]; katG2 (O59651) [Haloarcula marismortui]; katG (P9WIE5) [Mycobacterium tuberculosis, Mycobacterium tuberculosis H37Rv]; katG (Q31MN3) [Synechococcus elongatus, Synechococcus elongatus PCC 7942]
Natural substrates and products: H2O2 -> O2 + H2O [Burkholderia pseudomallei, Mycobacterium tuberculosis, Synechococcus elongatus, Haloarcula marismortui, Mycobacterium tuberculosis H37Rv, Synechococcus elongatus PCC 7942]
Cofactors: heme [Burkholderia pseudomallei, Mycobacterium tuberculosis, Synechococcus elongatus, Haloarcula marismortui]
Names used: catalase-peroxidase [Burkholderia pseudomallei, Mycobacterium tuberculosis, Synechococcus elongatus, Haloarcula marismortui]; KatG [Burkholderia pseudomallei, Mycobacterium tuberculosis, Synechococcus elongatus, Haloarcula marismortui]

Obinger, C.; Regelsberger, G.; Strasser, G.; Burner, U.; Peschek, G.A. Purification and characterization of a homodimeric catalase-peroxidase from the cyanobacterium Anacystis nidulans (1997), Biochem. Biophys. Res. Commun., 235, 545-552.
Organisms: Synechococcus elongatus PCC 7942 = FACHB-805
Protein: formerly Synechococcus sp. strain PCC 6301
Substrates and products: H2O2 -> O2 + H2O; the enzyme does not accept electrons from ascorbate, glutathione, and NADH; o-dianisidine + H2O2 -> oxidized o-dianisidine + H2O
Cofactors: heme
Inhibitors (-): cyanide; H2O2 (purified enzyme is sensitive to H2O2 concentrations higher than 10 mM); the enzyme is insensitive to the eukaryotic catalase inhibitor 3-amino-1,2,4-triazole
Ki: 0.0272 mM for cyanide (in 67 mM phosphate buffer (pH 7.0), at 25°C)
KM: 4.3 mM for H2O2 (catalase activity, in 67 mM phosphate buffer (pH 7.0), at 25°C)
kcat: 7200 s-1 for H2O2 (catalase activity, in 67 mM phosphate buffer (pH 7.0), at 25°C)
Specific activity: 4.4 µmol/min/mg (crude extract, in 67 mM phosphate buffer (pH 7.0), at 25°C); 785 µmol/min/mg (after 178fold purification, in 67 mM phosphate buffer (pH 7.0), at 25°C)
Localisation: cytosol
Subunits: homodimer (2 * 80500, native PAGE)
Molecular weight: 80500 Da (2 * 80500, native PAGE)
pH optimum: 6-9 (75-80% of maximum initial rates are still retained at pH 6.0 and 9.0); 6.5-7.5 (catalase and peroxidase activities)
pI: 4.7 (isoelectric focusing)
Purification: ammonium sulfate precipitation, Fractogel EMD 650(s) DEAE column chromatography, phenyl-Sepharose column chromatography, Mono Q column chromatography, and Sephacryl S300 gel filtration

Li, Y.; Goodwin, D.C. Vital roles of an interhelical insertion in catalase-peroxidase bifunctionality (2004), Biochem. Biophys. Res. Commun., 318, 970-976.
Organisms: Escherichia coli
Substrates and products: 2,2'-azino-bis(3-ethylbenzthiazoline-6-sulfonic acid) + H2O2 -> oxidized 2,2'-azino-bis(3-ethylbenzthiazoline-6-sulfonic acid) + H2O; H2O2 -> O2 + H2O
Cofactors: heme
KM: 0.012 mM for 2,2'-azino-bis(3-ethylbenzthiazoline-6-sulfonic acid) (peroxidase activity, mutant enzyme KatGDELTAFG, in 50 mM acetate buffer pH 5.0, at 23°C); 0.23 mM for 2,2'-azino-bis(3-ethylbenzthiazoline-6-sulfonic acid) (peroxidase activity, wild type enzyme, in 50 mM acetate buffer pH 5.0, at 23°C); 0.83 mM for H2O2 (peroxidase activity, wild type enzyme, in 50 mM acetate buffer pH 5.0, at 23°C); 1.5 mM for H2O2 (peroxidase activity, mutant enzyme KatGDELTAFG, in 50 mM acetate buffer pH 5.0, at 23°C); 4 mM for H2O2 (catalase activity, wild type enzyme, 100 mM phosphate buffer pH 7.0, at 23°C); 4.5 mM for H2O2 (catalase activity, mutant enzyme KatGDELTAFG, 100 mM phosphate buffer pH 7.0, at 23°C)
kcat: 26 s-1 for H2O2 (catalase activity, mutant enzyme KatGDELTAFG, 100 mM phosphate buffer pH 7.0, at 23°C); 26 s-1 for H2O2 (peroxidase activity, mutant enzyme KatGDELTAFG, in 50 mM acetate buffer pH 5.0, at 23°C); 26 s-1 for 2,2'-azino-bis(3-ethylbenzthiazoline-6-sulfonic acid) (peroxidase activity, mutant enzyme KatGDELTAFG, in 50 mM acetate buffer pH 5.0, at 23°C); 52 s-1 for 2,2'-azino-bis(3-ethylbenzthiazoline-6-sulfonic acid) (peroxidase activity, wild type enzyme, in 50 mM acetate buffer pH 5.0, at 23°C); 58 s-1 for H2O2 (peroxidase activity, wild type enzyme, in 50 mM acetate buffer pH 5.0, at 23°C); 12000 s-1 for H2O2 (catalase activity, wild type enzyme, 100 mM phosphate buffer pH 7.0, at 23°C)
kcat/KM: 5.7 mM-1 s-1 for H2O2 (catalase activity, mutant enzyme KatGDELTAFG, 100 mM phosphate buffer pH 7.0, at 23°C); 3100 mM-1 s-1 for H2O2 (catalase activity, wild type enzyme, 100 mM phosphate buffer pH 7.0, at 23°C)
Variants: the heme environment of mutant KatGDELTAFG (lacking its FG insertion) is highly similar to wild type KatG, but the variant retains only 0.2% catalase activity. In contrast, the deletion reduces peroxidase activity by only 50%
Cloning: mutant KatGDELTAFG is expressed in Escherichia coli BL-21 (DE3) pLysS cells
Purification: Ni-NTA column chromatography, gel filtration
Names used: KatG

Nagy, J.; Jesmin, J.; Servos, S.; Cass, A.; Brown, K. Site-directed mutants of the catalase-peroxidase from Mycobacterium tuberculosis (1998), Biochem. Soc. Trans., 26, S281.
Organisms: Mycobacterium tuberculosis
Cofactors: heme
Function: malfunction (Mycobacterium tuberculosis isolates with defects in the kutG gene encoding a catalase-peroxidase enzyme exhibit resistance to isoniazid)
Variants: H108E (isoniazid-resistant clinical mutant); H108L (the mutant has lost both peroxidatic and catalatic activities); H52L (isoniazid-resistant clinical mutant); R463L (isoniazid-resistant clinical mutant, which has retained peroxidatic and catalatic activities)
Subunits: x * 80000, SDS-PAGE
Molecular weight: 80000 Da (x * 80000, SDS-PAGE)
Cloning: mutant enzymes are expressed in Escherichia coli strain UM255, lacking endogenous catalase
Names used: KatG

Hillar, A.; Peters, B.; Pauls, R.; Loboda, A.; Zhang, H.; Mauk, A.G.; Loewen, P.C. Modulation of the activities of catalase-peroxidase HPI of Escherichia coli by site-directed mutagenesis (2000), Biochemistry, 39, 5868-5875.
Organisms: Escherichia coli, Escherichia coli UM262
Substrates and products: 2,2'-azino-bis(3-ethylbenzthiazoline-6-sulfonic acid) + H2O2 -> oxidized 2,2'-azino-bis(3-ethylbenzthiazoline-6-sulfonic acid) + H2O [Escherichia coli, Escherichia coli UM262]; H2O2 -> O2 + H2O [Escherichia coli, Escherichia coli UM262]; isoniazid + H2O2 -> oxidized isoniazid + H2O [Escherichia coli, Escherichia coli UM262]; o-dianisidine + H2O2 -> oxidized o-dianisidine + H2O [Escherichia coli, Escherichia coli UM262]; tert-butyl hydroperoxide + H2O2 -> oxidized tert-butyl hydroperoxide + H2O [Escherichia coli, Escherichia coli UM262]
Cofactors: heme [Escherichia coli]
Inhibitors (-): azide [Escherichia coli]; cyanide [Escherichia coli]
IC50: 0.008 mM for azide (mutant enzyme W105L, at pH 7.0 and 37°C for catalase activity and at pH 6.0 and 25°C for peroxidase activity) [Escherichia coli]; 0.008 mM for azide (wild type enzyme, at pH 7.0 and 37°C for catalase activity and at pH 6.0 and 25°C for peroxidase activity) [Escherichia coli]; 0.01 mM for azide (mutant enzyme R102K, at pH 7.0 and 37°C for catalase activity and at pH 6.0 and 25°C for peroxidase activity) [Escherichia coli]; 0.012 mM for cyanide (mutant enzyme W105F, at pH 7.0 and 37°C for catalase activity and at pH 6.0 and 25°C for peroxidase activity) [Escherichia coli]; 0.04 mM for cyanide (mutant enzyme H106C, at pH 7.0 and 37°C for catalase activity and at pH 6.0 and 25°C for peroxidase activity) [Escherichia coli]; 0.055 mM for cyanide (mutant enzyme R102L, at pH 7.0 and 37°C for catalase activity and at pH 6.0 and 25°C for peroxidase activity) [Escherichia coli]; 0.065 mM for cyanide (mutant enzyme W105L, at pH 7.0 and 37°C for catalase activity and at pH 6.0 and 25°C for peroxidase activity) [Escherichia coli]; 0.075 mM for cyanide (mutant enzyme R102C, at pH 7.0 and 37°C for catalase activity and at pH 6.0 and 25°C for peroxidase activity) [Escherichia coli]; 0.09 mM for cyanide (wild type enzyme, at pH 7.0 and 37°C for catalase activity and at pH 6.0 and 25°C for peroxidase activity) [Escherichia coli]; 0.095 mM for azide (mutant enzyme R102L, at pH 7.0 and 37°C for catalase activity and at pH 6.0 and 25°C for peroxidase activity) [Escherichia coli]; 0.18 mM for azide (mutant enzyme R102C, at pH 7.0 and 37°C for catalase activity and at pH 6.0 and 25°C for peroxidase activity) [Escherichia coli]; 0.19 mM for azide (mutant enzyme H106C, at pH 7.0 and 37°C for catalase activity and at pH 6.0 and 25°C for peroxidase activity) [Escherichia coli]; 0.21 mM for cyanide (mutant enzyme H106Y, at pH 7.0 and 37°C for catalase activity and at pH 6.0 and 25°C for peroxidase activity) [Escherichia coli]; 0.23 mM for azide (mutant enzyme H106Y, at pH 7.0 and 37°C for catalase activity and at pH 6.0 and 25°C for peroxidase activity) [Escherichia coli]; 0.25 mM for azide (mutant enzyme W105F, at pH 7.0 and 37°C for catalase activity and at pH 6.0 and 25°C for peroxidase activity) [Escherichia coli]; 0.39 mM for cyanide (mutant enzyme R102K, at pH 7.0 and 37°C for catalase activity and at pH 6.0 and 25°C for peroxidase activity) [Escherichia coli]
KM: 0.048 mM for 2,2'-azino-bis(3-ethylbenzthiazoline-6-sulfonic acid) (peroxidase activity, mutant enzyme R102L, at pH 6.0 and 25°C) [Escherichia coli]; 0.055 mM for 2,2'-azino-bis(3-ethylbenzthiazoline-6-sulfonic acid) (peroxidase activity, wild type enzyme, at pH 6.0 and 25°C) [Escherichia coli]; 0.08 mM for 2,2'-azino-bis(3-ethylbenzthiazoline-6-sulfonic acid) (peroxidase activity, mutant enzyme H106C, at pH 6.0 and 25°C) [Escherichia coli]; 0.1 mM for 2,2'-azino-bis(3-ethylbenzthiazoline-6-sulfonic acid) (peroxidase activity, mutant enzyme R102C, at pH 6.0 and 25°C) [Escherichia coli]; 0.24 mM for 2,2'-azino-bis(3-ethylbenzthiazoline-6-sulfonic acid) (peroxidase activity, mutant enzyme W105L, at pH 6.0 and 25°C) [Escherichia coli]; 0.33 mM for 2,2'-azino-bis(3-ethylbenzthiazoline-6-sulfonic acid) (peroxidase activity, mutant enzyme H106Y, at pH 6.0 and 25°C) [Escherichia coli]; 0.4 mM for 2,2'-azino-bis(3-ethylbenzthiazoline-6-sulfonic acid) (peroxidase activity, mutant enzyme R102K, at pH 6.0 and 25°C) [Escherichia coli]; 0.48 mM for 2,2'-azino-bis(3-ethylbenzthiazoline-6-sulfonic acid) (peroxidase activity, mutant enzyme W105F, at pH 6.0 and 25°C) [Escherichia coli]; 5.9 mM for H2O2 (catalase activity, wild type enzyme, at pH 7.0 and 37°C) [Escherichia coli]; 12 mM for H2O2 (catalase activity, mutant enzyme R102K, at pH 7.0 and 37°C) [Escherichia coli]; 28 mM for H2O2 (catalase activity, mutant enzyme H106C, at pH 7.0 and 37°C) [Escherichia coli]; 31 mM for H2O2 (catalase activity, mutant enzyme R102C, at pH 7.0 and 37°C) [Escherichia coli]; 33 mM for H2O2 (catalase activity, mutant enzyme R102L, at pH 7.0 and 37°C) [Escherichia coli]; 53 mM for H2O2 (catalase activity, mutant enzyme H267Y, at pH 7.0 and 37°C) [Escherichia coli]; 77 mM for H2O2 (catalase activity, mutant enzyme W105L, at pH 7.0 and 37°C) [Escherichia coli]; 91 mM for H2O2 (catalase activity, mutant enzyme W105F, at pH 7.0 and 37°C) [Escherichia coli]; 100 mM for H2O2 (catalase activity, mutant enzyme H106Y, at pH 7.0 and 37°C) [Escherichia coli]
kcat: 0.0061 s-1 for H2O2 (catalase activity, mutant enzyme H106Y, at pH 7.0 and 37°C) [Escherichia coli]; 0.089 s-1 for H2O2 (catalase activity, mutant enzyme H106C, at pH 7.0 and 37°C) [Escherichia coli]; 1.1 s-1 for H2O2 (catalase activity, mutant enzyme W105F, at pH 7.0 and 37°C) [Escherichia coli]; 1.1 s-1 for 2,2'-azino-bis(3-ethylbenzthiazoline-6-sulfonic acid) (peroxidase activity, mutant enzyme H106Y, at pH 6.0 and 25°C) [Escherichia coli]; 1.6 s-1 for 2,2'-azino-bis(3-ethylbenzthiazoline-6-sulfonic acid) (peroxidase activity, mutant enzyme H106C, at pH 6.0 and 25°C) [Escherichia coli]; 2.1 s-1 for H2O2 (catalase activity, mutant enzyme R102K, at pH 7.0 and 37°C) [Escherichia coli]; 2.6 s-1 for H2O2 (catalase activity, mutant enzyme H267Y, at pH 7.0 and 37°C) [Escherichia coli]; 23 s-1 for H2O2 (catalase activity, mutant enzyme W105L, at pH 7.0 and 37°C) [Escherichia coli]; 53.5 s-1 for H2O2 (catalase activity, mutant enzyme R102C, at pH 7.0 and 37°C) [Escherichia coli]; 660 s-1 for 2,2'-azino-bis(3-ethylbenzthiazoline-6-sulfonic acid) (peroxidase activity, mutant enzyme R102L, at pH 6.0 and 25°C) [Escherichia coli]; 710 s-1 for 2,2'-azino-bis(3-ethylbenzthiazoline-6-sulfonic acid) (peroxidase activity, mutant enzyme R102C, at pH 6.0 and 25°C) [Escherichia coli]; 900 s-1 for H2O2 (catalase activity, mutant enzyme R102L, at pH 7.0 and 37°C) [Escherichia coli]; 3700 s-1 for 2,2'-azino-bis(3-ethylbenzthiazoline-6-sulfonic acid) (peroxidase activity, mutant enzyme R102K, at pH 6.0 and 25°C) [Escherichia coli]; 5300 s-1 for H2O2 (catalase activity, wild type enzyme, at pH 7.0 and 37°C) [Escherichia coli]; 17000 s-1 for 2,2'-azino-bis(3-ethylbenzthiazoline-6-sulfonic acid) (peroxidase activity, wild type enzyme, at pH 6.0 and 25°C) [Escherichia coli]; 140000 s-1 for 2,2'-azino-bis(3-ethylbenzthiazoline-6-sulfonic acid) (peroxidase activity, mutant enzyme W105L, at pH 6.0 and 25°C) [Escherichia coli]; 210000 s-1 for 2,2'-azino-bis(3-ethylbenzthiazoline-6-sulfonic acid) (peroxidase activity, mutant enzyme W105F, at pH 6.0 and 25°C) [Escherichia coli]
Specific activity: 0.16 µmol/min/mg (catalase activity, mutant enzyme H106Y, at pH 7.0 and 37°C) [Escherichia coli]; 0.25 µmol/min/mg (catalase activity, mutant enzyme H106C, at pH 7.0 and 37°C) [Escherichia coli]; 0.95 µmol/min/mg (catalase activity, mutant enzyme H267Y, at pH 7.0 and 37°C) [Escherichia coli]; 1.9 µmol/min/mg (catalase activity, mutant enzyme W105F, at pH 7.0 and 37°C) [Escherichia coli]; 5.9 µmol/min/mg (catalase activity, mutant enzyme W105L, at pH 7.0 and 37°C) [Escherichia coli]; 10 µmol/min/mg (catalase activity, mutant enzyme R102C, at pH 7.0 and 37°C) [Escherichia coli]; 11 µmol/min/mg (peroxidase activity, mutant enzyme H106C, at pH 7.0 and 37°C) [Escherichia coli]; 12 µmol/min/mg (peroxidase activity, mutant enzyme H267Y, at pH 7.0 and 37°C) [Escherichia coli]; 18 µmol/min/mg (peroxidase activity, mutant enzyme H106Y, at pH 7.0 and 37°C) [Escherichia coli]; 19 µmol/min/mg (catalase activity, mutant enzyme R102L, at pH 7.0 and 37°C) [Escherichia coli]; 35 µmol/min/mg (catalase activity, mutant enzyme R102K, at pH 7.0 and 37°C) [Escherichia coli]; 63 µmol/min/mg (peroxidase activity, mutant enzyme R102C, at pH 7.0 and 37°C) [Escherichia coli]; 85 µmol/min/mg (peroxidase activity, mutant enzyme R102K, at pH 7.0 and 37°C) [Escherichia coli]; 85 µmol/min/mg (peroxidase activity, mutant enzyme R102L, at pH 7.0 and 37°C) [Escherichia coli]; 660 µmol/min/mg (peroxidase activity, wild type enzyme, at pH 7.0 and 37°C) [Escherichia coli]; 1300 µmol/min/mg (peroxidase activity, mutant enzyme W105L, at pH 7.0 and 37°C) [Escherichia coli]; 1900 µmol/min/mg (catalase activity, wild type enzyme, at pH 7.0 and 37°C) [Escherichia coli]; 1900 µmol/min/mg (peroxidase activity, mutant enzyme W105F, at pH 7.0 and 37°C) [Escherichia coli]
Variants: H106C (the peroxidatic-to-catalatic ratio of the mutant is increased 125fold, the heme content of the mutant is reduced relative to the wild type enzyme) [Escherichia coli]; H106Y (the peroxidatic-to-catalatic ratio of the mutant is increased 321fold, the heme content of the mutant is reduced relative to the wild type enzyme) [Escherichia coli]; H267Y (the peroxidatic-to-catalatic ratio of the mutant is increased 36fold, the heme content of the mutant is reduced relative to the wild type enzyme) [Escherichia coli]; R102C (the peroxidatic-to-catalatic ratio of the mutant is increased 18fold, the heme content of the mutant is reduced relative to the wild type enzyme) [Escherichia coli]; R102K (the peroxidatic-to-catalatic ratio of the mutant is increased 7fold, the heme content of the mutant is reduced relative to the wild type enzyme) [Escherichia coli]; R102L (the peroxidatic-to-catalatic ratio of the mutant is increased 13fold, the heme content of the mutant is reduced relative to the wild type enzyme) [Escherichia coli]; W105F (the peroxidatic-to-catalatic ratio of the mutant is increased 2800fold, the heme content of the mutant is reduced relative to the wild type enzyme) [Escherichia coli]; W105L (the peroxidatic-to-catalatic ratio of the mutant is increased 612fold, the heme content of the mutant is reduced relative to the wild type enzyme) [Escherichia coli]
Names used: HPI [Escherichia coli]; hydroperoxidase I [Escherichia coli]

Chouchane, S.; Lippai, I.; Magliozzo, R.S. Catalase-peroxidase (Mycobacterium tuberculosis KatG) catalysis and isoniazid activation (2000), Biochemistry, 39, 9975-9983.
Organisms: Mycobacterium tuberculosis
Substrates and products: H2O2 -> O2 + H2O; o-dianisidine + H2O2 -> oxidized o-dianisidine + H2O; tert-butyl hydroperoxide + H2O2 -> oxidized tert-butyl hydroperoxide + H2O
Cofactors: heme (KatG contains 1 equivalent of heme per dimer)
Specific activity: 0.95 µmol/min/mg (peroxidase activity, in 50 mM sodium acetate buffer, pH 5.5, at 25°C); 4500 µmol/min/mg (catalase activity, in phosphate buffer, pH 7.5, at 25°C)
Subunits: homodimer (2 * 81000, SDS-PAGE)
Molecular weight: 81000 Da (2 * 81000, SDS-PAGE)
Cloning: expressed in Escherichia coli strain UM262
Application: medicine (KatG is responsible for activation of the antituberculosis antibiotic isoniazid (isonicotinic acid hydrazide))
Names used: KatG

Hochman, A.; Goldberg, I. Purification and characterization of a catalase-peroxidase and a typical catalase from the bacterium Klebsiella pneumoniae (1991), Biochim. Biophys. Acta, 1077, 299-307.
Organisms: Klebsiella pneumoniae, Klebsiella pneumoniae KP1
Substrates and products: 2,2'-azino-bis(3-ethylbenzthiazoline-6-sulfonic acid) + H2O2 -> oxidized 2,2'-azino-bis(3-ethylbenzthiazoline-6-sulfonic acid) + H2O [Klebsiella pneumoniae]; diaminobenzidine + H2O2 -> oxidized diaminobenzidine + H2O [Klebsiella pneumoniae]; H2O2 -> O2 + H2O [Klebsiella pneumoniae, Klebsiella pneumoniae KP1]; guiacol and ascorbate are no substrates [Klebsiella pneumoniae, Klebsiella pneumoniae KP1]; NADH + H2O2 -> ? [Klebsiella pneumoniae, Klebsiella pneumoniae KP1]; NADPH + H2O2 -> ? [Klebsiella pneumoniae]; o-dianisidine + H2O2 -> oxidized o-dianisidine + H2O [Klebsiella pneumoniae, Klebsiella pneumoniae KP1]; pyrogallol + H2O2 -> ? + H2O [Klebsiella pneumoniae, Klebsiella pneumoniae KP1]
Cofactors: heme [Klebsiella pneumoniae]
Inhibitors (-): azide [Klebsiella pneumoniae]; cyanide [Klebsiella pneumoniae]; the enzyme is not inhibited by 3-amino-1,2,4-triazole [Klebsiella pneumoniae]
IC50: 0.0011 mM for azide (pH 6.3, at 30°C) [Klebsiella pneumoniae]; 0.035 mM for cyanide (pH 6.3, at 30°C) [Klebsiella pneumoniae]
KM: 0.65 mM for H2O2 (peroxidase activity, pH 5.3, 30°C) [Klebsiella pneumoniae]; 6.5 mM for H2O2 (catalase activity, pH 6.3, 30°C) [Klebsiella pneumoniae]
Specific activity: 43 µmol/min/mg (crude enzyme, in 100 mM potassium phosphate buffer (pH 6.8), at 30°C) [Klebsiella pneumoniae]; 560 µmol/min/mg (after 13fold purification, in 100 mM potassium phosphate buffer (pH 6.8), at 30°C) [Klebsiella pneumoniae]
Subunits: homotetramer (4 * 62500, estimated from SDS-PAGE) [Klebsiella pneumoniae]
Molecular weight: 62500 Da (4 * 62500, estimated from SDS-PAGE) [Klebsiella pneumoniae]; 250000 Da (gel filtration) [Klebsiella pneumoniae]
pH optimum: 5.2-5.7 (peroxidatic activity) [Klebsiella pneumoniae]; 6.3 (catalatic activity) [Klebsiella pneumoniae]
pH range: 4.5-7 (peroxidatic activity) [Klebsiella pneumoniae]
pH stability: 5.2-10.8 (the enzyme is stable for 30 min in the pH range of 6.2-8.1, incubation of the enzyme for 30 min at pH 5.2 and 10.8 causes 50% inhibition) [Klebsiella pneumoniae]
Thermal stability: 30-51 °C (the enzyme is stable for 30 min up to 30°C and loses 50% of its activity at 43°C, 10 min at 51°C result in complete inactivation of the enzyme) [Klebsiella pneumoniae]
Oxidation stability: incubation of the enzyme for 80 min with 2 mM H2O2 causes 88% inhibition, the enzyme is completely inhibited after 50 min in 10 mM H2O2, the enzyme retains 5% of its activity after 10 min in 50 mM H2O2 [Klebsiella pneumoniae]
Organic solvents: urea (60 min incubation with 4 M urea causes 72% inhibition of the enzyme activity) [Klebsiella pneumoniae]
Purification: phenyl-Sepharose column chromatography, Sepharose column chromatography, and DEAE-cellulose chromatography [Klebsiella pneumoniae]
Names used: KpCP [Klebsiella pneumoniae]

Cendrin, F.; Jouve, H.M.; Gaillard, J.; Thibault, P.; Zaccai, G. Purification and properties of a halophilic catalase-peroxidase from Haloarcula marismortui (1994), Biochim. Biophys. Acta, 1209, 1-9.
Organisms: Haloarcula marismortui
Substrates and products: 2,2'-azino-bis(3-ethylbenzthiazoline-6-sulfonic acid) + H2O2 -> oxidized 2,2'-azino-bis(3-ethylbenzthiazoline-6-sulfonic acid) + H2O; diaminobenzidine + H2O2 -> oxidized diaminobenzidine + H2O; guaiacol + H2O2 -> tetraguaiacol + H2O; H2O2 -> O2 + H2O; o-dianisidine + H2O2 -> oxidized o-dianisidine + H2O; pyrogallol + H2O2 -> ? + H2O
Cofactors: heme
Activators (+): ammonium sulfate (additions of ammonium sulfate even at weak concentrations (10 to 70 mM) stimulate catalatic activity measured in the presence of 1.5 M NaC1 by about 30%); NaCl (with NaC1, maximum activity is observed near 0.5-0.7 M)
Inhibitors (-): no inhibition of the catalase activity of hCP is seen with 3-amino-l,2,4-triazole; NaCl (the peroxidatic activity on diaminobenzidine shows a continuous decrease with increasing NaCl concentration)
KM: 0.5 mM for H2O2 (peroxidatic activity, pH 6.0, 25°C); 2.5 mM for H2O2 (catalatic activity, pH 7.5, 25°C)
Specific activity: 5 µmol/min/mg (crude extract, catalatic activity, at 20°C and pH 7.5, in the presence of 1.5 M NaC1); 851 µmol/min/mg (after 170fold purification, catalatic activity, at 20°C and pH 7.5, in the presence of 1.5 M NaC1)
Molecular weight: 81290 Da (mass spectrometry); 94000 Da (SDS-PAGE)
pH optimum: 6 (peroxidatic activity in the absence of NaCl, with diaminobenzidine as electron donor); 7.5 (catalatic activity in molar concentrations of NaCl, with diaminobenzidine as electron donor)
Purification: Sepharose column chromatography, DEAE cellulose column chromatography, dialysis, hydroxyapatite column chromatography, and ACA 44 gel filtration
Names used: HCP

Vlasits, J.; Furtmueller, P.G.; Jakopitsch, C.; Zamocky, M.; Obinger, C. Probing hydrogen peroxide oxidation kinetics of wild-type Synechocystis catalase-peroxidase (KatG) and selected variants (2010), Biochim. Biophys. Acta, 1804, 799-805.
Organisms: Synechocystis sp.
Substrates and products: H2O2 -> O2 + H2O
Cofactors: heme
Inhibitors (-): cyanide
kcat: 200 s-1 for H2O2 (mutant enzyme D152S, catalase activity, pH and temperature not specified in the publication); 890 s-1 for H2O2 (mutant enzyme E243Q, catalase activity, pH and temperature not specified in the publication); 3500 s-1 for H2O2 (wild type enzyme, catalase activity, pH and temperature not specified in the publication)
Variants: D152S (the mutant shows strongly reduced catalase activity); E253Q (the mutant shows strongly reduced catalase activity); W122F (inactive)
Names used: EC 1.11.1.7 (formerly); KatG

Jakopitsch, C.; Rueker, F.; Regelsberger, G.; Dockal, M.; Peschek, G.A.; Obinger, C. Catalase-peroxidase from the cyanobacterium Synechocystis PCC 6803: cloning, overexpression in Escherichia coli, and kinetic characterization (1999), Biol. Chem., 380, 1087-1096.
Organisms: Synechocystis sp.
Substrates and products: 2,2'-azino-bis(3-ethylbenzthiazoline-6-sulfonic acid) + H2O2 -> oxidized 2,2'-azino-bis(3-ethylbenzthiazoline-6-sulfonic acid) + H2O; guaiacol + H2O2 -> tetraguaiacol + H2O; H2O2 -> O2 + H2O; the recombinant protein contains high catalase activity and an appreciable peroxidase activity with o-dianisidine, guaiacol and pyrogallol, but not with NAD(P)H, ferrocytochrome c, ascorbate or glutathione as electron donors; o-dianisidine + H2O2 -> oxidized o-dianisidine + H2O; pyrogallol + H2O2 -> ? + H2O
Cofactors: heme
Inhibitors (-): azide; cyanide; the enzyme is not inhibited by 3-amino-1,2,4-triazole
Ki: 0.037 mM for cyanide (in 67 mM phosphate buffer, pH 7.0, at 30°C); 0.051 mM for azide (in 67 mM phosphate buffer, pH 7.0, at 30°C)
KM: 4.9 mM for H2O2 (catalase activity, in 67 mM phosphate buffer, pH 7.0, at 30°C)
kcat: 3500 s-1 for H2O2 (catalase activity, in 67 mM phosphate buffer, pH 7.0, at 30°C)
kcat/KM: 710 mM-1 s-1 for H2O2 (catalase activity, in 67 mM phosphate buffer, pH 7.0, at 30°C)
Specific activity: 0.61 µmol/min/mg (crude enzyme, peroxidase activity, in 67 mM phosphate buffer, pH 7.0, at 25°C); 1.7 µmol/min/mg (after 2.79fold purification, peroxidase activity, in 67 mM phosphate buffer, pH 7.0, at 25°C); 368 µmol/min/mg (crude enzyme, catalase activity, in 67 mM phosphate buffer, pH 7.0, at 30°C); 983 µmol/min/mg (after 2.67fold purification, catalase activity, in 67 mM phosphate buffer, pH 7.0, at 30°C)
Subunits: homodimer (2 * 85000, SDS-PAGE); homodimer (2 * 85122, MALDI-TOF mass spectrometry); homodimer (2 * 85137, calculated from amino acid sequence)
Molecular weight: 85000 Da (2 * 85000, SDS-PAGE); 85122 Da (2 * 85122, MALDI-TOF mass spectrometry); 85137 Da (2 * 85137, calculated from amino acid sequence); 170000 Da (gel filtration)
pI: 5.4 (isoelectric focusing)
Cloning: expressed in Escherichia coli BL21(DE3) pLysS cells
Purification: Zn2+-chelate affinity chromatography and phenyl-Sepharose column chromatography
Names used: EC 1.11.1.7 (formerly); KatG

Eady, N.A.; Jesmin, N.A.; Servos, S.; Cass, A.E.; Nagy, J.M.; Brown, K.A. Probing the function of Mycobacterium tuberculosis catalase-peroxidase by site-directed mutagenesis (2005), Dalton Trans., 2005, 3495-3500.
Organisms: Mycobacterium tuberculosis
Substrates and products: 2,2'-azino-bis(3-ethylbenzthiazoline-6-sulfonic acid) + tert-butyl hydroperoxide -> oxidized 2,2'-azino-bis(3-ethylbenzthiazoline-6-sulfonic acid) + ?; H2O2 -> O2 + H2O; o-dianisidine + H2O2 -> oxidized o-dianisidine + H2O
Cofactors: heme (heme-dependent enzyme)
KM: 0.11 mM for 2,2'-azino-bis(3-ethylbenzthiazoline-6-sulfonic acid) (peroxidatic activity, wild type enzyme, in 10 mM KH2PO4/K2HPO4, pH 6.0, at 25°C); 0.32 mM for 2,2'-azino-bis(3-ethylbenzthiazoline-6-sulfonic acid) (peroxidatic activity, mutant enzyme W107F/W321F, in 10 mM KH2PO4/K2HPO4, pH 6.0, at 25°C); 0.36 mM for 2,2'-azino-bis(3-ethylbenzthiazoline-6-sulfonic acid) (peroxidatic activity, mutant enzyme W321F, in 10 mM KH2PO4/K2HPO4, pH 6.0, at 25°C); 0.47 mM for 2,2'-azino-bis(3-ethylbenzthiazoline-6-sulfonic acid) (peroxidatic activity, mutant enzyme W107F, in 10 mM KH2PO4/K2HPO4, pH 6.0, at 25°C); 1.6 mM for 2,2'-azino-bis(3-ethylbenzthiazoline-6-sulfonic acid) (peroxidatic activity, mutant enzyme H108L, in 10 mM KH2PO4/K2HPO4, pH 6.0, at 25°C); 5.7 mM for tert-butyl hydroperoxide (peroxidatic activity, mutant enzyme W107F, in 10 mM KH2PO4/K2HPO4, pH 6.0, at 25°C); 12.7 mM for tert-butyl hydroperoxide (peroxidatic activity, mutant enzyme H108L, in 10 mM KH2PO4/K2HPO4, pH 6.0, at 25°C); 15.5 mM for tert-butyl hydroperoxide (peroxidatic activity, mutant enzyme W107F/W321F, in 10 mM KH2PO4/K2HPO4, pH 6.0, at 25°C); 31.5 mM for H2O2 (catalatic activity, mutant enzyme W107F, in 10 mM KH2PO4/K2HPO4, pH 6.0, at 25°C); 32.1 mM for H2O2 (catalatic activity, mutant enzyme W321F, in 10 mM KH2PO4/K2HPO4, pH 6.0, at 25°C); 33 mM for H2O2 (catalatic activity, mutant enzyme W107F/W321F, in 10 mM KH2PO4/K2HPO4, pH 6.0, at 25°C); 42.6 mM for H2O2 (catalatic activity, wild type enzyme, in 10 mM KH2PO4/K2HPO4, pH 6.0, at 25°C); 54.9 mM for H2O2 (catalatic activity, mutant enzyme H108L, in 10 mM KH2PO4/K2HPO4, pH 6.0, at 25°C); 91.2 mM for tert-butyl hydroperoxide (peroxidatic activity, mutant enzyme W321F, in 10 mM KH2PO4/K2HPO4, pH 6.0, at 25°C); 97.9 mM for tert-butyl hydroperoxide (peroxidatic activity, wild type enzyme, in 10 mM KH2PO4/K2HPO4, pH 6.0, at 25°C)
kcat: 0.34 s-1 for 2,2'-azino-bis(3-ethylbenzthiazoline-6-sulfonic acid) (peroxidatic activity, mutant enzyme H108L, in 10 mM KH2PO4/K2HPO4, pH 6.0, at 25°C); 0.37 s-1 for 2,2'-azino-bis(3-ethylbenzthiazoline-6-sulfonic acid) (peroxidatic activity, mutant enzyme W321F, in 10 mM KH2PO4/K2HPO4, pH 6.0, at 25°C); 0.72 s-1 for 2,2'-azino-bis(3-ethylbenzthiazoline-6-sulfonic acid) (peroxidatic activity, wild type enzyme, in 10 mM KH2PO4/K2HPO4, pH 6.0, at 25°C); 2.4 s-1 for 2,2'-azino-bis(3-ethylbenzthiazoline-6-sulfonic acid) (peroxidatic activity, mutant enzyme W107F, in 10 mM KH2PO4/K2HPO4, pH 6.0, at 25°C); 4.8 s-1 for H2O2 (catalatic activity, mutant enzyme W107F, in 10 mM KH2PO4/K2HPO4, pH 6.0, at 25°C); 5.4 s-1 for 2,2'-azino-bis(3-ethylbenzthiazoline-6-sulfonic acid) (peroxidatic activity, mutant enzyme W107F/W321F, in 10 mM KH2PO4/K2HPO4, pH 6.0, at 25°C); 7.7 s-1 for H2O2 (catalatic activity, mutant enzyme W107F/W321F, in 10 mM KH2PO4/K2HPO4, pH 6.0, at 25°C); 12 s-1 for H2O2 (catalatic activity, mutant enzyme H108L, in 10 mM KH2PO4/K2HPO4, pH 6.0, at 25°C); 2300 s-1 for H2O2 (catalatic activity, mutant enzyme W321F, in 10 mM KH2PO4/K2HPO4, pH 6.0, at 25°C); 6800 s-1 for H2O2 (catalatic activity, wild type enzyme, in 10 mM KH2PO4/K2HPO4, pH 6.0, at 25°C)
kcat/KM: 0.014 mM-1 s-1 for tert-butyl hydroperoxide (peroxidatic activity, mutant enzyme W321F, in 10 mM KH2PO4/K2HPO4, pH 6.0, at 25°C); 0.028 mM-1 s-1 for tert-butyl hydroperoxide (peroxidatic activity, mutant enzyme H108L, in 10 mM KH2PO4/K2HPO4, pH 6.0, at 25°C); 0.029 mM-1 s-1 for tert-butyl hydroperoxide (peroxidatic activity, wild type enzyme, in 10 mM KH2PO4/K2HPO4, pH 6.0, at 25°C); 0.15 mM-1 s-1 for H2O2 (catalatic activity, mutant enzyme W107F, in 10 mM KH2PO4/K2HPO4, pH 6.0, at 25°C); 0.21 mM-1 s-1 for 2,2'-azino-bis(3-ethylbenzthiazoline-6-sulfonic acid) (peroxidatic activity, mutant enzyme H108L, in 10 mM KH2PO4/K2HPO4, pH 6.0, at 25°C); 0.22 mM-1 s-1 for H2O2 (catalatic activity, mutant enzyme H108L, in 10 mM KH2PO4/K2HPO4, pH 6.0, at 25°C); 0.23 mM-1 s-1 for H2O2 (catalatic activity, mutant enzyme W107F/W321F, in 10 mM KH2PO4/K2HPO4, pH 6.0, at 25°C); 0.42 mM-1 s-1 for tert-butyl hydroperoxide (peroxidatic activity, mutant enzyme W107F, in 10 mM KH2PO4/K2HPO4, pH 6.0, at 25°C); 0.48 mM-1 s-1 for tert-butyl hydroperoxide (peroxidatic activity, mutant enzyme W107F/W321F, in 10 mM KH2PO4/K2HPO4, pH 6.0, at 25°C); 1 mM-1 s-1 for 2,2'-azino-bis(3-ethylbenzthiazoline-6-sulfonic acid) (peroxidatic activity, mutant enzyme W321F, in 10 mM KH2PO4/K2HPO4, pH 6.0, at 25°C); 5.1 mM-1 s-1 for 2,2'-azino-bis(3-ethylbenzthiazoline-6-sulfonic acid) (peroxidatic activity, mutant enzyme W107F, in 10 mM KH2PO4/K2HPO4, pH 6.0, at 25°C); 6.3 mM-1 s-1 for 2,2'-azino-bis(3-ethylbenzthiazoline-6-sulfonic acid) (peroxidatic activity, wild type enzyme, in 10 mM KH2PO4/K2HPO4, pH 6.0, at 25°C); 17 mM-1 s-1 for 2,2'-azino-bis(3-ethylbenzthiazoline-6-sulfonic acid) (peroxidatic activity, mutant enzyme W107F/W321F, in 10 mM KH2PO4/K2HPO4, pH 6.0, at 25°C); 73 mM-1 s-1 for H2O2 (catalatic activity, mutant enzyme W321F, in 10 mM KH2PO4/K2HPO4, pH 6.0, at 25°C); 160 mM-1 s-1 for H2O2 (catalatic activity, wild type enzyme, in 10 mM KH2PO4/K2HPO4, pH 6.0, at 25°C)
Variants: H108L (the mutant shows decreased catalase catalytic efficiency compared to the wild type enzyme); W107F (the mutant shows decreased catalase catalytic efficiency compared to the wild type enzyme); W107F/W321F (the mutant shows decreased catalase catalytic efficiency compared to the wild type enzyme); W321F (the mutant shows decreased catalase catalytic efficiency compared to the wild type enzyme)
Application: medicine (the enzyme activates the pro-antitubercular drug isoniazid)